FD-891 biosynthetic gene cluster from Streptomyces graminofaciens (MIBiG BGC0000058)

Organism: Streptomyces graminofaciens (NCBI taxon 68212)
Biosynthetic class: PKS
Locus: AB469193.1
Annotation: completeness unknown, quality questionable.

Compounds
- FD-891: C33H54O8, 578.3819 Da; SMILES [H][C@]12O[C@@H]1[C@H](O)[C@H](C)\C=C(/C)\C=C(C)\C(=O)O[C@@]([H])(C\C=C\C=C\C[C@H]2O)[C@@H](C)CCC(O)C(C)C(O)C(C)C(C)OC; bioactivity: antifungal, cytotoxic; database ids npatlas:NPA07258, pubchem:6444177

Genes, in cluster order
- gfsA (BAJ16467.1): polyketide synthase. predicted role: biosynthetic; domain order PKS_KS(Hybrid-KS) - PKS_AT - ACP - PKS_KS(Modular-KS) - PKS_AT - PKS_KR - ACP - PKS_KS(Modular-KS) - PKS_AT - PKS_KR - PKS_PP - PKS_KS(Modular-KS) - PKS_AT - PKS_KR - PKS_PP - PKS_KS(Modular-KS) - PKS_AT - PKS_DH - PKS_KR - PKS_PP - PKS_Docking_Cterm
- gfsB (BAJ16468.1): polyketide synthase. predicted role: biosynthetic; domain order PKS_Docking_Nterm - PKS_KS(Modular-KS) - PKS_AT - PKS_DH - PKS_ER - PKS_KR - ACP - PKS_KS(Modular-KS) - PKS_AT - PKS_KR - ACP - PKS_KS(Modular-KS) - PKS_AT - PKS_DH - PKS_KR - ACP - PKS_Docking_Cterm
- gfsC (BAJ16469.1): polyketide synthase. predicted role: biosynthetic; domain order PKS_Docking_Nterm - PKS_KS(Modular-KS) - PKS_AT - PKS_DH - PKS_ER - PKS_KR - PKS_PP - PKS_Docking_Cterm
- gfsD (BAJ16470.1): polyketide synthase. predicted role: biosynthetic; domain order PKS_Docking_Nterm - PKS_KS(Modular-KS) - PKS_AT - PKS_DH - PKS_KR - ACP - PKS_KS(Modular-KS) - PKS_AT - PKS_DH - PKS_KR - ACP - PKS_Docking_Cterm
- gfsE (BAJ16471.1): polyketide synthase. predicted role: biosynthetic; domain order PKS_Docking_Nterm - PKS_KS(Modular-KS) - PKS_AT - PKS_DH - PKS_KR - PKS_PP - PKS_KS(Modular-KS) - PKS_AT - PKS_DH - PKS_KR - PKS_PP - Thioesterase
- gfsF (BAJ16472.1): cytochrome P450. predicted role: biosynthetic, additional; domains p450
- gfsG (BAJ16473.1): methyltransferase. predicted role: biosynthetic, additional; domain order oMT
- gfsR (BAJ16474.1): regulatory protein. predicted role: regulatory

References: PMID 20589823